Pathway figure: Wnt/Beta-catenin signaling pathway
Paper: Mouse IDGenes: a reference database for genetic interactions in the developing mouse brain. Michaela Matthes, et al. Database (Oxford). 2014;2014:bau083. PMC4139671, F5
Candidate Homo sapiens genes, from OCR of the figure and alias matching: GSK3B, CTNNB1, APC, LEF1

Caption: The Wnt/β-catenin signaling pathway. Left (red arrows): In the absence of Wnt ligand, β-catenin is bound by the destruction complex consisting of the scaffolding proteins Axin and Adenomatosis polyposis coli (APC), and the protein kinases Glycogen synthase kinase 3 beta (GSK3β) and Casein kinase I (Csnk1), and sequentially phosphorylated by these kinases. Phosphorylated β-catenin binds to and is ubiquitinated by the E3 ubiquitin ligase β-TrCP, thereby targeting it for proteasomal degradation. In the absence of Wnt ligand, lymphoid enhancer binding factor 1 (Lef1) or T cell-specific (TCF) transcription factors are bound to the promoters of Wnt target genes in the cell nucleus together with co-repressors of the Groucho/transducin-like enhancer of split (Tle) family proteins, thereby repressing their expression. Right (green arrows): On binding of Wnt ligand to the Frizzled (Fzd) receptor and low-density lipoprotein receptor-related protein (Lrp) co-receptor complex, Axin and GSK3β are recruited to the cell membrane via Dishevelled (Dvl) and the destruction complex falls apart. Unphosphorylated β-catenin accumulates in the cytosol and translocates into the nucleus, where it binds to the Lef1/TCF transcription factors and activates Wnt target genes by displacing the co-repressors and recruiting co-activators to this complex. Properties of Lef1/Tcf binding sites in the promoters of known Wnt target genes, i.e. the number of conserved Lef1/Tcf binding sites as well as the averaged matrix similarity, were used to train a classifier and to predict direct or indirect interactions of potentially new target genes and Lef1/Tcf transcription factors in the Wnt/β-catenin signaling pathway.
